rebeccamycin biosynthesis

Organisms with evidence: Lentzea aerocolonigenes, Pseudomonas fluorescens
Source: MetaCyc
The source copy stores no step order; order and directions below are inferred from shared metabolites.

Identifier: PWY-6324
Pathway class: Antibiotic Biosynthesis
Expected taxonomic range: Actinobacteria

Reactions in order:
1. L-tryptophan + FADH2 + chloride + oxygen => 7-chloro-L-tryptophan + FAD + 2 H2O (EC 1.14.19.9; RXN-10842)
   enzyme: tryptophan 7-halogenase [Lechevalieria aerocolonigenes], encoded by rebH (Q8KHZ8); cofactors: FAD
   enzyme: tryptophan 7-halogenase [Pseudomonas fluorescens], encoded by prnA (P95480); cofactors: NADH
2. 7-chloro-L-tryptophan + oxygen => 3-(7-chloroindol-3-yl)-2-iminopropanoate + hydrogen peroxide + H+ (EC 1.4.3.23; RXN-10843)
   enzyme: 7-chloro-L-tryptophan oxidase [Lechevalieria aerocolonigenes], encoded by rebO (Q8KHS0); cofactors: FAD
3. 2 3-(7-chloroindol-3-yl)-2-iminopropanoate + hydrogen peroxide => 3,4-bis(7-chloro-1H-indol-3-yl)-2,5-diiminohexanedioate + 2 H2O (EC 1.21.98.2; RXN-16966)
   enzyme: dichlorochromopyrrolate synthase [Lechevalieria aerocolonigenes], encoded by rebD (Q8KHV6); cofactors: heme b
4. 3,4-bis(7-chloro-1H-indol-3-yl)-2,5-diiminohexanedioate + H+ => dichlorochromopyrrolate + ammonium (RXN-18336; spontaneous)
5. dichlorochromopyrrolate + 4 oxygen + 4 NADH + 6 H+ => dichloro-arcyriaflavin A + 2 CO2 + 6 H2O + 4 NAD+ (EC 1.13.12.17; RXN-10845)
   enzyme: arcyriaflavin A synthase [Lechevalieria aerocolonigenes], encoded by rebP (Q8KIC8); cofactors: FAD
   enzyme: flavin dependent hydroxylase [Lechevalieria aerocolonigenes], encoded by rebC (Q8KI25); cofactors: FAD
6. dichloro-arcyriaflavin A + D-glucopyranose => 4'-O-demethylrebeccamycin + H2O (EC 4.3.3.5; RXN-10846)
   enzyme: arcyriaflavin A N-glycosyl transferase [Lechevalieria aerocolonigenes], encoded by rebG (Q8KHE4)
7. S-adenosyl-L-methionine + 4'-O-demethylrebeccamycin => H+ + rebeccamycin + S-adenosyl-L-homocysteine (EC 2.1.1.164; RXN-10847)
   enzyme: demethylrebeccamycin--D-glucose O-methyltransferase, gene not recorded
   enzyme: demethylrebeccamycin--D-glucose O-methyltransferase [Lechevalieria aerocolonigenes], encoded by rebM (Q8KZ94)

Genes (8): rebH, prnA, rebO, rebD, rebP, rebC, rebG, rebM
